Phenolic metabolic pathways and associated network diagrams
Integrated metabolomic and transcriptomic dynamic profiles of endopleura coloration during fruit maturation in three walnut cultivars. Hengzhao Liu, et al. BMC Plant Biol. 2024;24(NA). PMC10865529, F5

Phenolic metabolic pathways and associated network diagrams. A Modulation of phenolic biosynthesis pathway genes during walnut Endopleura. B Co-expression analysis of structural genes and metabolites of the phenolic acid biosynthetic pathway in walnut at different developmental stages. Blue nodes represent metabolites and green nodes represent genes. The solid red line represents a positive correlation and the dashed green line shows a negative correlation

Text mining of the figure suggests these Homo sapiens genes: COMT, CCR2, CCR4, CCR5, CCR8, CAD
